Curated chemical-gene interactions, Comparative Toxicogenomics Database
Organism: Homo sapiens

Interactions in context:
- the compound inhibits the reaction [Cyclic AMP results in increased expression of AQP3 mRNA] (PMID 12542607)
- the compound inhibits the reaction [VIP protein results in increased expression of AQP3 mRNA] (PMID 12542607)

Effects on cell and tissue processes:
- the compound inhibits the reaction [1,2-dioctanoylglycerol results in increased histamine secretion mediated by immunoglobulin], in Basophils (PMID 2437919)
- the compound inhibits the reaction [Phorbol Esters results in increased histamine secretion mediated by immunoglobulin], in Basophils (PMID 2437919)

Compound: N-(2-aminoethyl)-5-isoquinolinesulfonamide (MeSH C044388)
